Reaction: 3-(4-Hydroxyphenyl)pyruvate <-> CO2 + 4-Hydroxyphenylacetaldehyde (SABIO-RK)
Pathways: Biosynthesis of secondary metabolites; Isoquinoline alkaloid biosynthesis; Tyrosine metabolism
KEGG Reaction: R03341